Apolipoprotein C-II Deficiency (disorder)
Organism: Homo sapiens
Source: DisGeNet, disease

Members (2):
1. APOC2, LPL